acetyl-leucyl-glutamyl-histidyl-aspartal
Homo sapiens, Comparative Toxicogenomics Database, MeSH C420218

Acetyl-leucyl-glutamyl-histidyl-aspartal results in decreased activity of protein:
- CASP9 (PMID 16027529)

Interactions in context:
- acetyl-leucyl-glutamyl-histidyl-aspartal affects the reaction [Cisplatin results in increased activity of CASP8 protein] (PMID 21801448)
- acetyl-leucyl-glutamyl-histidyl-aspartal inhibits the reaction [Etoposide results in increased activity of CASP8 protein] (PMID 21801448)
- acetyl-leucyl-glutamyl-histidyl-aspartal analog inhibits the reaction [hispanolone analog results in increased activity of CASP9 protein] (PMID 25930665)
- acetyl-leucyl-glutamyl-histidyl-aspartal analog inhibits the reaction [TNFSF10 protein promotes the reaction [hispanolone analog results in increased activity of CASP9 protein]] (PMID 25930665)
- acetyl-leucyl-glutamyl-histidyl-aspartal inhibits the reaction [Cisplatin results in increased activity of CASP9 protein] (PMID 23747833)
- acetyl-leucyl-glutamyl-histidyl-aspartal inhibits the reaction [[GJB1 protein co-treated with GJB2 protein] promotes the reaction [Cisplatin results in increased activity of CASP9 protein]] (PMID 23747833)
- [acetyl-leucyl-glutamyl-histidyl-aspartal results in decreased activity of CASP9 protein] which results in decreased susceptibility to sodium arsenite (PMID 23219847)

Effects on cell and tissue processes:
- acetyl-leucyl-glutamyl-histidyl-aspartal analog inhibits the reaction [hispanolone analog results in increased apoptotic process], in Hep G2 Cells (PMID 25930665)
- [acetyl-leucyl-glutamyl-histidyl-aspartal results in decreased activity of CASP9 protein] inhibits the reaction [sodium arsenite affects positive regulation of apoptotic process], in Embryonic Structures, Neural Stem Cells, Cell Line (PMID 23219847)
